sarpogrelate
Oryctolagus cuniculus, Comparative Toxicogenomics Database, MeSH C064294

Effects on cell and tissue processes:
- sarpogrelate inhibits the reaction [Serotonin results in increased positive regulation of vasoconstriction], in Cerebral Arteries, Cells, Cultured (PMID 23708219)
- sarpogrelate results in increased vasodilation, in Cerebral Arteries, Cells, Cultured (PMID 23708219)
